Organism: Homo sapiens

Regulation collected from pathway and interaction resources:
- INSR (Insulin receptor) acts on [this gene product] [HINT, HPRD, Lit-BM-17, PhosphoPoint, SPIKE, Wang; PMID 16246733, 16582879, 16934761, 19648926, 11726652, 24535599]
- FGFR1 (Fibroblast growth factor receptor 1) activates [this gene product] [HINT, HPRD, Lit-BM-17, PhosphoPoint, SignaLink3; PMID 10713090, 20932831, 23331499]
- TEK (Angiopoietin-1 receptor) activates [this gene product] [HPRD, PhosphoPoint, SIGNOR, SignaLink3, Wang; PMID 10521483, 20973951, 23331499]
- EGFR (Epidermal growth factor receptor) activates [this gene product] [HPRD, PhosphoPoint, SignaLink3; PMID 8647858, 23331499]
- GSK3B (Glycogen synthase kinase-3 beta) inhibits [this gene product] [PhosphoSite, SIGNOR; PMID 24535599, 28130417]
- GSK3A (Glycogen synthase kinase-3 alpha) inhibits [this gene product] [PhosphoSite, SIGNOR; PMID 28130417]
- MAP3K14 (Mitogen-activated protein kinase kinase kinase 14) acts on [this gene product] [CancerCellMap, HPRD, NetPath, PhosphoPoint, SPIKE; PMID 12853971]
- PDGFRA (Platelet-derived growth factor receptor alpha) acts on [this gene product] [HPRD, PhosphoPoint; PMID 8647858]
- PDGFRB (Platelet-derived growth factor receptor beta) acts on [this gene product] [HPRD, PhosphoPoint; PMID 8647858]
- PRKCZ (Protein kinase C zeta type) acts on [this gene product] [HPRD, PhosphoPoint; PMID 12242277]
- Signalling regulators without a cited paper, each acts on [this gene product]: CSNK2A1 [PhosphoSite]; DAPK3 [PhosphoPoint]
- AR (Androgen receptor) regulates transcription of [this gene product] [HTRIdb; PMID 20610535]
- E2F4 (Transcription factor E2F4) regulates transcription of [this gene product] [HTRIdb; PMID 17531812]
- Phosphorylation at Ser358 by GSK3B [PhosphoSite, SIGNOR; PMID 28130417]; GSK3A [PhosphoSite, SIGNOR; PMID 28130417]; CSNK2A1 [PhosphoSite]
- Phosphorylation at Ser362 by GSK3B [PhosphoSite, SIGNOR; PMID 28130417]; GSK3A [PhosphoSite, SIGNOR; PMID 28130417]; CSNK2A1 [PhosphoSite]
- Phosphorylation at Ser366 by GSK3B [PhosphoSite, SIGNOR; PMID 28130417]; GSK3A [PhosphoSite, SIGNOR; PMID 28130417]; CSNK2A1 [PhosphoSite]
- Phosphorylation at Ser370 by GSK3B [PhosphoSite]; CSNK2A1 [PhosphoSite]
- Phosphorylation at Ser419 by GSK3B [PhosphoSite]; GSK3A [PhosphoSite]
- Phosphorylation at Ser423 by GSK3B [PhosphoSite]; GSK3A [PhosphoSite]
- Binding partners, no direction known: SENP1 [Cui2007, Wang]; TNKS2 [HPRD, Lit-BM-17; PMID 11278563]

Intercellular roles and location: intracellular
NetPath pathways: Epidermal growth factor receptor (EGFR)
SignaLink pathways: Receptor tyrosine kinase

Target: GRB14
Identifier: Q14449
Protein name: Growth factor receptor-bound protein 14